Protein phosphorylation in cell signaling, disease, and the intervention therapy
Role of protein phosphorylation in cell signaling, disease, and the intervention therapy. Kun Pang, et al. MedComm (2020). 2022 Dec;3(4):e175. PMC9632491, F1

Schematic diagram of protein phosphorylation signaling pathway of protein kinase A, G, and C (AGC)‐receptor guanylate cyclase (RGC) group.

Candidate Homo sapiens genes, from OCR of the figure and alias matching: COMP, BAD, RHOD, RAC1, PTEN, TSC2
Candidate Mus musculus genes, from OCR of the figure and alias matching: Comp, Bad, Rhod, Rac1, ras, Pten, Tsc2, pk
